Nicotinamide/nicotinic acid mononucleotide adenylyltransferase 1 (Nicotinamide mononucleotide adenylyltransferase 1, NMNAT1, UniProt Q9HAN9)

Organism: Homo sapiens
EC: 2.7.7.1; 2.7.7.18

Function
Catalyzes the formation of NAD(+) from nicotinamide mononucleotide (NMN) and ATP. Can also use the deamidated form; nicotinic acid mononucleotide (NaMN) as substrate with the same efficiency. Can use triazofurin monophosphate (TrMP) as substrate. Also catalyzes the reverse reaction, i.e. the pyrophosphorolytic cleavage of NAD(+). For the pyrophosphorolytic activity, prefers NAD(+) and NAAD as substrates and degrades NADH, nicotinic acid adenine dinucleotide phosphate (NHD) and nicotinamide guanine dinucleotide (NGD) less effectively. Fails to cleave phosphorylated dinucleotides NADP(+), NADPH and NAADP(+). Protects against axonal degeneration following mechanical or toxic insults.

Reactions catalysed
Nicotinic acid mononucleotide => NAD